Pathway figure: Critical role of CSF-1/CSF-1R signaling pathway in pulmonary fibrosis and tumor progression
Paper: Insights into CSF-1/CSF-1R signaling: the role of macrophage in radiotherapy. Qingchao Shang, et al. Front Immunol. 2025;16(NA). PMC11851012, F1
Automatic matches of the figure's words to Homo sapiens gene names (unchecked): CSF1, TAM, STIM1, IL10, TGFB1, TGFB2, TGFB3, IL4, IL13, ITK, SLC22A3

Caption: Schematic overview of critical role of CSF-1/CSF-1R signaling pathway in pulmonary fibrosis and tumor progression. IL-10, Interleukin-10; IL-4, Interleukin-4; TGF-β, Transforming growth factor-β; IL-13, Interleukin-13; EMT, Epithelial-mesenchymal transition; M2, alternatively activated macrophages
